petunidin + UDP-alpha-D-galactose = petunidin 3-O-beta-D-galactoside + UDP
Rhea reaction RHEA:74135

Left side:
- petunidin [petunidin(1−)]: CHEBI:193101; formula C16H11O7, charge -1; SMILES COc1cc(-c2[o+]c3cc(O)cc([O-])c3cc2[O-])cc(O)c1O
- UDP-alpha-D-galactose [UDP-α-D-galactose(2−)]: CHEBI:66914; formula C15H22N2O17P2, charge -2; SMILES O=c1ccn([C@@H]2O[C@H](COP(=O)([O-])OP(=O)([O-])O[C@H]3O[C@H](CO)[C@H](O)[C@H](O)[C@H]3O)[C@@H](O)[C@H]2O)c(=O)[nH]1
Right side:
- petunidin 3-O-beta-D-galactoside [petunidin 3-O-β-D-galactoside betaine]: CHEBI:193102; formula C22H22O12, charge 0; SMILES COc1cc(-c2[o+]c3cc(O)cc([O-])c3cc2O[C@@H]2O[C@H](CO)[C@H](O)[C@H](O)[C@H]2O)cc(O)c1O
- UDP [UDP(3−)]: CHEBI:58223; formula C9H11N2O12P2, charge -3; SMILES O=c1ccn([C@@H]2O[C@H](COP(=O)([O-])OP(=O)([O-])[O-])[C@@H](O)[C@H]2O)c(=O)[nH]1
Reaction SMILES (left to right): COC1=CC(C2=[O+]C3=CC(O)=CC([O-])=C3C=C2[O-])=CC(O)=C1O.O=C1C=CN([C@@H]2O[C@H](COP(=O)([O-])OP(=O)([O-])O[C@H]3O[C@H](CO)[C@H](O)[C@H](O)[C@H]3O)[C@@H](O)[C@H]2O)C(=O)N1>>COC1=CC(C2=C(O[C@@H]3O[C@H](CO)[C@H](O)[C@H](O)[C@H]3O)C=C3C([O-])=CC(O)=CC3=[O+]2)=CC(O)=C1O.O=C1C=CN([C@@H]2O[C@H](COP(=O)([O-])OP(=O)([O-])[O-])[C@@H](O)[C@H]2O)C(=O)N1
Status: approved, chemically balanced.
Specific form of: an anthocyanidin + UDP-alpha-D-galactose = an anthocyanidin 3-O-beta-D-galactoside + UDP (RHEA:74115)

Enzymes curated in Swiss-Prot (2 proteins, 1 organisms):
- Rhododendron delavayi (Rhododendron) (Rhododendron arboreum subsp. delavayi): 3GT1, Anthocyanidin 3-O-galactosyltransferase 3GT1 (P0DO58; physiological direction left-to-right; experimental; PMID:35651780); 3GT6, Anthocyanidin 3-O-galactosyltransferase 3GT6 (P0DO59; physiological direction left-to-right; experimental; PMID:35651780)

Literature: PMID:35651780
